CAMK1G: innate immunity interactions
Curated in InnateDB. Organism: Homo sapiens.

- ARRB2 physically interacts with CAMK1G (physical interaction). gst pull down, fibroblast, kidney cell line, PMID 18408005
- EGR1 interacts with CAMK1G (physical association; CAMK1G dna). chromatin immunoprecipitation assay, prostate cancer cell line, PMID 19032775